Ubiquitous AP-1 Adaptor complex, sigma1c variant
Organism: Mus musculus
Complex Portal accession: CPX-5143
Also called: AP-1 complex; AP-1A complex; AP-1 complex, sigma1c variant; Adaptor protein complex 1
Assembly: Heterotetramer

Adaptor complex that orchestrates the formation of membrane coats that mediate cargo selection and vesicle budding, for example by linking clathrin to the membrane surface of trans-Golgi network vesicles. Also recruits proteins involved in downstream vesicle functions such as motility, vesicle tethering and fusion with the target organelle. Required for the biogenesis of specialised organelles of the endosomal-lysosomal system, such as melanosomes and platelet dense granules. Once Rab32 (Q9CZE3) and Rab38 (Q8QZZ8) are activated by BLOC-3 (CPX-5083), they interact with AP-3 (CPX-5145 and CPX-5146), AP-1 and BLOC-2 (CPX-5084) complexes which function as adaptor complexes on early/recycling endosome tubules, where cargoes are loaded into vesicles or transport intermediates and transported to nascent melanosomes and platelet dense granules.

Properties: Member of the adaptor protein (AP) complex family, which includes AP-1, AP-2, AP-3, AP-4 and AP-5 complex. All AP complexes are made of four different types of adaptin chains: one small sigma chain; one medium mu chain; and two large chains, a beta and gamma in AP-1, alpha in AP-2, delta in AP-3, epsilon in AP-4 and zeta in AP-5. AP complexes also share similar structure, constituted of an 90 x 70 x 70 A globular core or head flanked by two approximately 30 A globular appendages or ears. The stalk or hinge that joins the head to the ears is thought to be flexible because the disposition of the ears with respect to the head can vary.

Gene Ontology: vesicle-mediated transport (GO:0016192); lysosomal membrane (GO:0005765); AP-1 adaptor complex (GO:0030121); trans-Golgi network membrane (GO:0032588); clathrin binding (GO:0030276); early endosome (GO:0005769); platelet dense granule organization (GO:0060155); melanosome assembly (GO:1903232); cargo adaptor activity (GO:0140312)

Components:
- Ap1b1 (AP-1 complex subunit beta-1, UniProt O35643), 1 copy
- Ap1g1 (AP-1 complex subunit gamma-1, UniProt P22892), 1 copy
- Ap1m1 (AP-1 complex subunit mu-1, UniProt P35585), 1 copy
- Ap1s3 (AP-1 complex subunit sigma-3, UniProt Q7TN05), 1 copy

Evidence: biological system reconstruction evidence based on inference from background scientific knowledge used in manual assertion (ECO:0005547)
References: PMID 19057675, PMID 25387275, PMID 23247405, PMID 10611976